EC 6.3.2.24, tyrosine---arginine ligase (SABIO-RK enzyme)
Other names: L-tyrosine:L-arginine ligase (AMP-forming); tyrosyl-arginine synthase; kyotorphin synthase; kyotorphin-synthesizing enzyme; kyotorphin synthetase
Class: Ligases > Forming carbon-nitrogen bonds > Acid--amino-acid ligases (peptide synthases)

Reactions measured:
- ATP + L-Arginine + L-Tyrosine <-> Diphosphate + AMP + Kyotorphin